Category: ZNG1
Organism: Homo sapiens
Source: UniProt family, subfamily

Members (5):
1. ZNG1A, ZNG1B, ZNG1C, ZNG1E, ZNG1F